# Norfenefrine hydrochloride (JAN)
KEGG drug D01405
Also called: Zondel (TN)

[Properties]
Formula: C8H11NO2. HCl
Exact mass: 189.0557
Mol weight: 189.64

[Efficacy]
Cardiotonic

[Targets]
ADRA1

[Pathways of the targets]
Neuroactive ligand-receptor interaction (hsa04080)

[Class]
Cardiovascular agent
DG01703  Cardiotonic
DG01702  Phenethylamine cardiotonic
DG01456  Adrenergic receptor agonist
DG01450  alpha-Adrenergic receptor agonist
DG01448  alpha1-Adrenergic receptor agonist

[Classification]
Anatomical Therapeutic Chemical (ATC) classification > C CARDIOVASCULAR SYSTEM > C01 CARDIAC THERAPY > C01C CARDIAC STIMULANTS EXCL. CARDIAC GLYCOSIDES > C01CA Adrenergic and dopaminergic agents > C01CA05 Norfenefrine
Drug groups > Cardiovascular agent > DG01703  Cardiotonic > DG01702  Phenethylamine cardiotonic > DG00214  Norfenefrine
Drug groups > Cardiovascular agent > DG01456  Adrenergic receptor agonist > DG01450  alpha-Adrenergic receptor agonist > DG01448  alpha1-Adrenergic receptor agonist > DG00214  Norfenefrine
Target-based classification of drugs > G Protein-coupled receptors > Rhodopsin family > Adrenaline > ADRA1

[Comment]
Phenethylamine derivative
ATC code: C01CA05
Chemical structure group: DG00214

[Cross-references]
CAS: 4779-94-6
PubChem: 7848468
ChEBI: 31918
LigandBox: D01405
J-GLOBAL: J263.338H
